Organism: Enterobacteriales
Source: RegPrecise 3
Regulator type: Transcription factor
Regulation mode: repressor
Genomes: Yersinia pestis KIM (2 genes); Serratia proteamaculans 568 (3 genes)
Most common sites: AAATGAGAGCGCTCTCATTT

Regulated gene orthologs, most conserved first:
- bglA (6-phospho-beta-glucosidase (EC 3.2.1.86)): 2 of 2 genomes (y3950, Spro_4591)
- celR2 (Transcriptional regulator for cellobiose utilization, LacI family): 2 of 2 genomes (y3949, Spro_4592)
- celA2 (PTS system, cellobiose-specific IIA component (EC 2.7.1.69)): 1 of 2 genomes (Spro_4590)

Regulog: CelR2 - Enterobacteriales
Biological process: Cellobiose utilization
Effector: Cellobiose-6-phosphate
Regulator family: LacI
